Candidate Homo sapiens genes, from OCR of the figure and alias matching: CRK, JUN, CA1, FASLG, FAS, MAX

Caption: The set of target genes that could be regulated by the five miRNAs predominantly expressed in NPC-derived exosomes were analyzed using the miRror program. Thirty-five genes were predicted by a combinatorial analysis using MicroT-CDS software. Network analysis of these genes using DIANA-mirPath v2.0 indicated the central involvement of the MAPK1 signaling pathway. The yellow-labeled genes are the targets of one miRNA of the five over-expressed miRNAs; the organ-labeled genes are the targets two of the miRNAs; the green-labeled targets are proteins in the MAPK1 pathway.
Paper: Tumor-derived exosomes promote tumor progression and T-cell dysfunction through the regulation of enriched exosomal microRNAs in human nasopharyngeal carcinoma. Shu-biao Ye, et al. Oncotarget. 2014 Jul;5(14):5439-5452. PMC4170615, F6
Pathway figure: Tumor-derived exosomes promote tumor progression and T-cell dysfunction through the regulation of enriched exosomal microRNAs in human nasopharyngeal carcinoma
